Histone-lysine N-methyltransferase MECOM (gene MECOM, UniProt Q03112, HMDBP14555); also called Ecotropic virus integration site 1 protein homolog, MDS1 and EVI1 complex locus protein, Myelodysplasia syndrome 1 protein, Myelodysplasia syndrome-associated protein 1, EVI-1

Organism: Homo sapiens
EC: 2.1.1.367
Specific function: Functions as a transcriptional regulator binding to DNA sequences in the promoter region of target genes and regulating positively or negatively their expression. Oncogene which plays a role in development, cell proliferation and differentiation. May also play a role in apoptosis through regulation of the JNK and TGF-beta signaling. Involved in hematopoiesis.Displays histone methyltransferase activity and monomethylates 'Lys-9' of histone H3 (H3K9me1) in vitro. Probably catalyzes the monomethylation of free histone H3 in the cytoplasm which is then transported to the nucleus and incorporated into nucleosomes where SUV39H methyltransferases use it as a substrate to catalyze histone H3 'Lys-9' trimethylation. Likely to be one of the primary histone methyltransferases along with PRDM16 that direct cytoplasmic H3K9me1 methylation.
Domains: zf-C2H2 (PF00096)

Pathways:
Chronic myeloid leukemia (map05220); Lysine degradation (map00310); MAPK signaling pathway (map04010)

Associated metabolites:
TGF-beta

Gene Ontology:
Biological process: cell differentiation; apoptotic process; negative regulation of transcription, DNA-dependent; positive regulation of transcription, DNA-dependent; regulation of transcription from RNA polymerase II promoter; negative regulation of programmed cell death; negative regulation of JNK cascade; regulation of cell cycle; heterochromatin organization; hematopoietic stem cell proliferation
Cellular component: cytosol; nucleus; nucleoplasm; nuclear speck
Molecular function: metal ion binding; protein homodimerization activity; DNA binding; sequence-specific DNA binding transcription factor activity; RNA polymerase II core promoter proximal region sequence-specific DNA binding; histone methyltransferase activity (H3-K9 specific); DNA-binding transcription activator activity, RNA polymerase II-specific

References:
PMID 14702039, PMID 15489334, PMID 17081983, PMID 11568182, PMID 17974005, PMID 18220336, PMID 16641997, PMID 10856240, PMID 15897867, PMID 20068231, PMID 23186163, PMID 28112733, PMID 25218447, PMID 25772364, PMID 11050005, PMID 2115646, PMID 8643684, PMID 8313895, PMID 8700545, PMID 9665135, PMID 16462766, PMID 19767769, PMID 22939622, PMID 26581901